EC 3.1.3.72: 5-phytase

Reaction catalysed:
- 1D-myo-inositol hexakisphosphate + H2O = 1D-myo-inositol 1,2,3,4,6-pentakisphosphate + phosphate
Comments:
- The enzyme attacks the product of the above reaction more slowly to yield Ins(1,2,3)P3.
Class: Hydrolases (EC 3.-.-.-) > Acting on ester bonds (EC 3.1.-.-) > Phosphoric monoester hydrolases (EC 3.1.3.-)
Rhea reactions: 1D-myo-inositol hexakisphosphate + H2O = 1D-myo-inositol 1,2,3,4,6-pentakisphosphate + phosphate (RHEA:13001)
